S-methyl-5-thio-alpha-D-ribose 1-phosphate degradation

Organism: Homo sapiens
Source: HumanCyc (Pathway Commons 12) PWY-6755

Steps in order:

1. S-methyl-5-thio-alpha-D-ribose 1-phosphate → 5-methylthioribulose-1-phosphate
Reaction: S-methyl-5-thio-alpha-D-ribose 1-phosphate → 5-methylthioribulose-1-phosphate
Compartment: cytosol
Catalysed by: M1Pi (MRI1) [cytoplasm] (EC 5.3.1.23)
Followed by: step 2

2. 5-methylthioribulose-1-phosphate → 5-(methylthio)-2,3-dioxopentyl phosphate + H2O
Reaction: 5-methylthioribulose-1-phosphate → H2O + 5-(methylthio)-2,3-dioxopentyl phosphate
Compartment: cytosol
Catalysed by: Probable methylthioribulose-1-phosphate dehydratase (APIP) (EC 4.2.1.109)
Followed by: step 3

3. 5-(methylthio)-2,3-dioxopentyl phosphate → 2-hydroxy-5-(methylthio)-3-oxopent-1-enyl phosphate + H+
Reaction: 5-(methylthio)-2,3-dioxopentyl phosphate → 2-hydroxy-5-(methylthio)-3-oxopent-1-enyl phosphate + H+
Compartment: cytosol
Catalysed by: Enolase-phosphatase E1 (ENOPH1) (EC 5.3.2.5)
Where:
  2-hydroxy-5-(methylthio)-3-oxopent-1-enyl phosphate = 2-hydroxy-5-(methylsulfanyl)-3-oxopent-1-enyl phosphate
Followed by: step 4

4. 2-hydroxy-5-(methylthio)-3-oxopent-1-enyl phosphate + H2O → 1,2-dihydroxy-5-(methylthio)pent-1-en-3-one + phosphate
Reaction: 2-hydroxy-5-(methylthio)-3-oxopent-1-enyl phosphate + H2O → phosphate + 1,2-dihydroxy-5-(methylthio)pent-1-en-3-one
Compartment: cytosol
Catalysed by: Enolase-phosphatase E1 (ENOPH1) (EC 3.1.3.87)
Followed by: step 5

5. 1,2-dihydroxy-5-(methylthio)pent-1-en-3-one + oxygen → 2-oxo-4-methylthiobutanoate + formate + H+
Reaction: O2 + 1,2-dihydroxy-5-(methylthio)pent-1-en-3-one → 2-oxo-4-methylthiobutanoate + H+ + formate
Compartment: cytosol
Catalysed by: ARD (ADI1) (EC 1.13.11.54)
Followed by: step 6

6. 2-oxo-4-methylthiobutanoate + a standard alpha amino acid → L-methionine + a 2-oxo carboxylate
Reaction: 2-oxo-4-methylthiobutanoate + a standard alpha amino acid → met + a 2-oxo carboxylate
Compartment: cytosol
EC 2.6.1.88
Where:
  a standard alpha amino acid = alpha-amino acid
  a 2-oxo carboxylate = 2-oxo monocarboxylic acid

Genes (4): ADI1, APIP, ENOPH1, MRI1